CAMK1G (calcium/calmodulin dependent protein kinase IG)
Homo sapiens, PhosphoSitePlus kinase-substrate dataset

Notation: residue and position, then seven residues on each side, with modifiable residues in lower case

Substrates (1):
- EIF4G3 (eukaryotic translation initiation factor 4 gamma 3): S1156 NTFMRGGssKDLLDN (in vivo and in vitro)
